# GARP family transcription factor, PHR1 subfamily
KEGG ortholog K28175
Symbol: PHR, PHL, MYR

Genes in model organisms:
  Arabidopsis thaliana (thale cress): AT1G69580, APL, AT2G01060, AT2G06020, AT2G20400, MYR2, AT3G04450, AT3G12730, AT3G13040, AT3G24120, UNE16, PHR1, AT5G06800, MYR1, PHL1, AT5G45580
  Oryza sativa japonica (Japanese rice): OsJ_05314, 4328460, 4330431, 4332704, OsJ_10705, 4336872, 4337318, 4339151, 4339175, 4341499, 4341774, 4341990, PHR2, 4344327, 4345340, 4345659, 4346660, 4346661, 9267033
